Relations of Homo sapiens NQO1 in Comparative Toxicogenomics Database, through Pathway Commons (part 2 of 2)
Gene-to-gene relations here were derived automatically, often by joining two papers through a shared chemical. They need not mean that one gene acts on the other.

NQO1 is affected by amodiaquine [PMID 12451431]; amoxicillin [PMID 28444390]; ampicillin [PMID 22609641]; andrographolide [PMID 29355602, 35724838]; anthra[1,9-cd]pyrazol-6(2H)-one [PMID 23535287, 35123989]; anthracene [PMID 19362136]; antimonite [PMID 32076005]; antimycin A [PMID 33512557, 35430258]; apigenin [PMID 16271822, 21053930, 21482471, 26657896]; arecoline [PMID 17234337, 17707585]; aristolochic acid A [PMID 27557898, 31602497, 33212167, 33938965, 36863539]; arotinoid acid [PMID 34480604]; arsenite(3-) [PMID 15345372, 15894712, 16494910, 18474416, 19933842, 22476201 and 8 more]; astaxanthin [PMID 24157545, 33212048]; astilbin [PMID 29471006]; atrazine [PMID 26647222]; aurofusarin [PMID 29248571]; avobenzone [PMID 31016361]; azoxystrobin [PMID 33512557]; baicalein [PMID 21053930, 21482471]; beauvericin [PMID 31100301]; beclomethasone [PMID 15362971, 21543282]; belinostat [PMID 26272509, 27188386]; bendiocarb [PMID 20143881]; benidipine [PMID 10805063].
NQO1 is affected by benoxaprofen [PMID 33814510]; benzarone [PMID 33814510]; benzbromarone [PMID 33814510]; benzene [PMID 18952161, 21325737]; benziodarone [PMID 33814510]; benzo[a]pyrene [PMID 1316759, 8079350, 10190573, 11008122, 11408366, 12088631 and 72 more]; benzo[a]pyrene diol epoxide I [PMID 17944540]; benzo[a]pyrene-7,8-dione [PMID 22053912]; benzo[b]fluoranthene [PMID 10190573, 11408366, 17253728, 26377693, 30293151]; benzo[d]isothiazol-3-one [PMID 20491607]; benzoic acid [PMID 20566472]; benzophenones [PMID 22021338]; benzyl cinnamate [PMID 20491607]; benzylpenicillin [PMID 22609641]; berberine [PMID 16046213, 30818834]; beta-carboline [PMID 35985368]; beta-myrcene [PMID 34181028]; beta-naphthoflavone [PMID 3929785, 7646562, 8375015, 9535735, 10463385, 10923861 and 36 more]; betamethasone [PMID 15362971, 21543282]; bicalutamide [PMID 34181028]; bifenthrin [PMID 26647222]; bilobalide [PMID 21329749]; biochanin A [PMID 16903077]; bis(2-ethylhexyl) phthalate [PMID 17627975, 25448277, 31163220, 35032567, 35917956]; bisdemethoxycurcumin [PMID 17535857, 19188863].
NQO1 is affected by bisphenol A [PMID 21786754, 23360430, 25181051, 25576683, 26196221, 29214717 and 11 more]; bisphenol F [PMID 25576683, 34186270, 36534918]; boric acid [PMID 30196486]; bortezomib [PMID 20977926, 30818834, 35121005]; bosentan [PMID 29761207]; brefeldin A [PMID 20805060]; bromocriptine [PMID 33814510]; budesonide [PMID 9973176, 10335001, 15362971, 21782008]; busulfan [PMID 33814510]; but-2-en-4-olide [PMID 30244016]; butachlor [PMID 20143881]; butan-1-ol [PMID 29432896]; butylated hydroxyanisole [PMID 8375015, 15919853, 17627975, 18227147, 19144771, 25922074]; butyric acid [PMID 27830268, 30439556]; cadmium atom [PMID 15337587, 16517059, 17573173, 18474416, 21172416, 21643505 and 11 more]; cadmium dichloride [PMID 11408366, 11958953, 16274885, 16517059, 18512965, 19477068 and 9 more]; caffeine [PMID 35688186]; calcitriol [PMID 22837390]; camptothecin [PMID 30851366]; cannabidiol [PMID 21542829, 24667653, 31052254, 31518892]; capsaicin [PMID 17979524, 33512557]; captan [PMID 31558096, 35395341]; carbamazepine [PMID 24352538, 24752500, 25979313, 29281794]; carbaryl [PMID 9169082]; carfilzomib [PMID 30818834].
NQO1 is affected by carnosic acid [PMID 26577515, 26686574, 28159594]; carvedilol [PMID 33814510]; catalpol [PMID 30682494]; catechol [PMID 8652659]; ceric oxide [PMID 29792201]; chelator [PMID 30911355]; chenodeoxycholic acid [PMID 32152650]; chlormidazole [PMID 30818834]; chloroacetaldehyde [PMID 25596134]; chlorogenic acid [PMID 29136249]; chloromethylisothiazolinone [PMID 20491607]; chloropicrin [PMID 24211530, 26352163]; chlorpromazine [PMID 18493746, 33814510]; chlorpyrifos [PMID 15587241, 15620088, 15734586, 20183062]; chromium(6+) [PMID 16517059, 30690063, 30715550, 35024197]; chrysin [PMID 19766177, 21053930, 21482471]; chrysin 5,7-dimethyl ether [PMID 15661813]; chrysophanol [PMID 27633141]; ciclopirox [PMID 19255438]; cidofovir anhydrous [PMID 25596134]; cimetidine [PMID 22733800]; cinnamaldehyde [PMID 18482591, 19033392, 19524605, 24211530, 28219650, 30806763]; cinnamyl alcohol [PMID 20566472]; cirsiliol [PMID 21482471]; cisplatin [PMID 18172885, 18493746, 20605904, 21151649, 22023808, 24865317 and 8 more].
NQO1 is affected by clevidipine [PMID 33814510]; clodronic acid [PMID 25596134]; clomiphene [PMID 33814510]; clopidogrel [PMID 33814510]; clotrimazole [PMID 33814510]; clozapine [PMID 33814510]; cobalt atom [PMID 21643505, 23052192]; cobalt dichloride [PMID 14645679, 17599377, 19376846, 24386269, 29966676]; colforsin daropate hydrochloride [PMID 19255438]; copper(I) chloride [PMID 9029048]; copper(II) oxide [PMID 32285662]; corticosterone [PMID 11861974, 15249158, 16581232]; cortisol [PMID 12871829, 15362971, 15780662, 17038445, 19672399, 21543282 and 7 more]; cortisone [PMID 15780662]; coumestrol [PMID 19167446]; curcumin [PMID 15841493, 17198877, 17535857, 18299980, 18321868, 19188863 and 16 more]; cyanocob(III)alamin [PMID 37263574]; cyclosporin A [PMID 22147139, 25596134, 27989131, 32152650]; cyfluthrin [PMID 31330490]; cyhalothrin [PMID 26647222]; cypermethrin [PMID 26647222]; cyproheptadine [PMID 33814510]; cyproterone acetate [PMID 34181028]; daidzein [PMID 18420780, 18497090]; danazol [PMID 22273746, 33814510].
NQO1 is affected by dantrolene [PMID 18493746]; dapsone [PMID 12451431]; daunorubicin [PMID 19255438, 22021338]; dazomet [PMID 20143881]; decabromodiphenyl ether [PMID 32679240, 33675858, 34571075, 35266255]; deflazacort [PMID 15362971]; deguelin [PMID 33512557]; dehydroepiandrosterone [PMID 10575002]; delphinidin [PMID 23419638]; demethoxycurcumin [PMID 17535857, 19188863]; deoxycholic acid [PMID 32152650]; deoxynivalenol [PMID 30244016, 35307453, 37419272]; desferrioxamine B [PMID 14645679]; dexamethasone [PMID 8798622, 9710597, 11861974, 12730620, 12871829, 15362971 and 21 more]; diallyl disulfide [PMID 18339364]; diallyl trisulfide [PMID 20650352, 24489685, 30317421]; diazinon [PMID 24356939]; dibenz[a,h]anthracene [PMID 10190573, 11408366, 17253728, 19362136]; dibenzo[a,l]pyrene [PMID 26496743, 31255691]; dibutyl phthalate [PMID 27432241, 34181028]; dichloroacetyl chloride [PMID 33930529]; dichlorvos [PMID 20143881]; diclofenac [PMID 8572925, 24752500, 29281794]; dicoumarol [PMID 1379126, 1701346, 2113030, 8572925, 9310146, 10092053 and 17 more]; diethyl maleate [PMID 20491607, 25270620, 33545341, 34480604].
NQO1 is affected by diethyl phthalate [PMID 34181028]; dihydroergotamine [PMID 18420780, 18493746, 33814510]; dimethyl fumarate [PMID 15655414, 16045903, 28790194]; dimethylarsinic acid [PMID 15345372, 24161444]; dimethylarsinous acid [PMID 20886546]; diosmetin [PMID 10781868, 21482471]; dioxygen [PMID 16226770, 17599377, 21745492, 23337360, 25596134, 25831079 and 7 more]; dipotassium bis[mu-tartrato(4-)]diantimonate(2-) trihydrate [PMID 28713220]; dipropyl disulfide [PMID 18339364]; diquat [PMID 16962985, 20143881, 20826540, 21172416, 36851058]; disodium selenite [PMID 16451816, 24383545]; disulfiram [PMID 20566472, 33814510]; dithianon [PMID 35395341]; diuron [PMID 8812189]; divanadium pentaoxide [PMID 17459161]; djalonensone [PMID 26474839]; docosahexaenoic acid [PMID 24157545, 25659769]; dopamine [PMID 18493746]; dorsomorphin [PMID 24211276, 27188386]; doxorubicin [PMID 18493746, 19255438, 22016648, 25896364, 28940058, 29803840 and 1 more]; dronedarone [PMID 33814510]; duroquinone [PMID 35077135]; ebrotidine [PMID 33814510]; echinacoside [PMID 22735309]; ellagic acid [PMID 23546295].
NQO1 is affected by ellipticine [PMID 18308446, 18493746]; emodin [PMID 22185593, 27633141, 34875353]; endosulfan [PMID 11358810]; enilconazole [PMID 19070657, 21762035]; enniatin [PMID 31100301]; entinostat [PMID 26272509, 27188386]; epichlorohydrin [PMID 24211530]; eriodictyol [PMID 37020356]; erlotinib hydrochloride [PMID 33814510]; erythromycin A [PMID 23291319]; esculetin [PMID 20933534]; ethanol [PMID 23378141, 29361514, 34474091, 35412187]; ethiofencarb [PMID 26647222]; ethyl methanesulfonate [PMID 23649840]; ethylene glycol bis(2-aminoethyl)tetraacetic acid [PMID 21443188]; ethylisopropylamiloride [PMID 15081870]; etoposide [PMID 20980392, 29397400]; eugenol [PMID 17275817, 20566472]; eupatorin [PMID 21482471]; exendin-4 [PMID 30253173]; felodipine [PMID 33814510]; fenitrothion [PMID 15620088, 20183062]; fenofibrate [PMID 25596134, 33814510]; fenpyroximate [PMID 30818834, 33512557]; ferrosoferric oxide [PMID 30098274].
NQO1 is affected by ferulic acid [PMID 15841493]; fipronil [PMID 17084830]; flavanone [PMID 21053930]; flavone [PMID 19563207, 21053930, 31655123]; flavonol [PMID 21053930, 31655123]; flufenacet [PMID 20143881]; flumethasone [PMID 15362971]; fluorescein 5-isothiocyanate [PMID 20491607]; fluoxastrobin [PMID 30818834]; fluoxymesterone [PMID 22273746]; fluprostenol [PMID 33486071]; flurbiprofen [PMID 8572925]; flutamide [PMID 18493746, 31586605]; fluvalinate; folic acid [PMID 23378141, 37263574]; formetanate [PMID 20143881]; formononetin [PMID 34077701]; galangin [PMID 21053930]; gallic acid [PMID 29061316]; gallocatechin [PMID 29061316]; gefitinib [PMID 33814510]; gemcitabine [PMID 35913601]; genistein [PMID 18497090, 18847459, 19766177, 21053930, 34363818]; genkwanin [PMID 21482471]; ginkgolide B [PMID 21329749].
NQO1 is affected by ginsenoside Rb1 [PMID 19781563]; ginsenoside Re [PMID 17490654]; glafenine [PMID 33814510]; glucobrassicin [PMID 20868228]; glucocorticoid; glucoraphanin analog [PMID 20868228]; glutathione [PMID 21971136]; glycochenodeoxycholic acid [PMID 32152650]; glycocholic acid [PMID 32152650]; glycodeoxycholic acid [PMID 32152650]; guggulsterone [PMID 22851183]; haloperidol [PMID 34122009]; harmaline [PMID 22037238]; harmalol [PMID 22037238]; harman [PMID 20732341, 35985368]; harmine [PMID 22001777]; harmol [PMID 22001777]; hemin [PMID 20188822, 20837117, 21464371, 22120038, 31054940, 33434570]; hesperetin [PMID 10781868, 31153982]; hexadecanoic acid [PMID 33736254]; hexamethylene diisocyanate [PMID 24211530]; hexane [PMID 20566472]; homoeriodictyol [PMID 10781868, 29902531]; hydralazine [PMID 18493746]; hydrocarbon [PMID 34653646].
NQO1 is affected by hydrogen peroxide [PMID 11008122, 12414654, 18598687, 19497421, 22606287, 24866057 and 16 more]; hydroquinone [PMID 8652659, 10393963, 21059386, 21643505, 22687461, 23290930 and 6 more]; hyperforin [PMID 14633740]; hypericin [PMID 14633740]; hypochlorous acid [PMID 17980396, 18156441, 19376150]; ibuprofen [PMID 17070997, 25596134]; ifosfamide [PMID 25596134]; imatinib methanesulfonate [PMID 33814510]; indigo carmine [PMID 18493746]; indirubin [PMID 14637189, 18493746]; indol-3-ylacetaldehyde [PMID 26686552]; indole-3-methanol [PMID 16082211, 21203749, 24418717, 32070777]; indolin-2-one [PMID 22245129]; irinotecan [PMID 18927307, 34699766]; iron dichloride [PMID 35984750]; iron trichloride [PMID 28645578]; iron(III) citrate [PMID 29959986]; isoeugenol [PMID 20491607, 20566472]; isoflavones [PMID 16365062, 17374662, 22507882]; isoliquiritigenin [PMID 26473469]; isoniazide [PMID 28444390, 33121995, 33771660]; isoquercitrin [PMID 16271822]; isorhamnetin [PMID 21329749]; isosorbide dinitrate [PMID 33814510]; ivermectin [PMID 22021338, 32959892].
NQO1 is affected by kaempferol [PMID 16271822, 21053930, 21256954, 21329749, 21482471, 25111660]; ketoconazole [PMID 14709627, 17283379, 17923278, 18420780, 18493746, 19070657 and 5 more]; kresoxim-methyl [PMID 30818834]; kynurenic acid [PMID 20106948]; lansoprazole [PMID 18502397, 33814510]; lapatinib [PMID 26958860, 33814510]; lead diacetate [PMID 25270620, 26498409, 27562236, 31610155, 33862172]; lead nitrate [PMID 11408366]; lead(0) [PMID 16243960, 18752316, 21643505, 22120038, 26600472, 28903495 and 2 more]; leflunomide [PMID 33814510]; linalool [PMID 29029310]; linoleic acid [PMID 26879219]; lipopolysaccharide [PMID 30768972, 36135333]; lithocholic acid; luteolin [PMID 21482471, 33675858, 34699766]; mefenamic acid [PMID 29281794]; melatonin [PMID 15813899, 19919601, 31330490]; melphalan [PMID 18493746]; menadione [PMID 12414654, 15603920, 18493746, 22846377, 25270620, 27558805]; mercury dibromide [PMID 26272509, 27188386]; mercury dichloride [PMID 11408366, 21843634, 26272509, 27188386, 37172713]; mesalamine [PMID 27818126]; metformin [PMID 23707609, 25697376]; methoxsalen [PMID 18420780, 33814510]; methoxychlor [PMID 26647222].
NQO1 is affected by methyl methanesulfonate [PMID 23649840]; methyl non-2-ynoate [PMID 20491607]; methyl salicylate [PMID 20566472]; methylarsonic acid [PMID 24161444]; methylarsonous acid [PMID 18417180, 19945496, 20886546, 23487506, 23876855, 24625837]; methylglyoxal [PMID 25451587]; methylisothiazolinone [PMID 30806763]; methylmercury chloride [PMID 20061341, 23179753, 26272509, 27188386, 28001369, 28736149]; methylmercury compound [PMID 18815141, 21351162, 22129749, 23541843, 29499248]; methyltestosterone [PMID 18493746]; metolachlor [PMID 10813365, 20143881]; microcystin-LR [PMID 17654400, 20600217, 20722399, 37342990]; midazolam [PMID 18420780, 33814510]; mifepristone [PMID 16608920, 17584828, 19022236, 19672399, 22606287, 26018136 and 5 more]; milnacipran [PMID 33814510]; mitomycin C [PMID 16226770]; mitoxantrone [PMID 19255438, 33814510]; molybdenum trioxide [PMID 9029048]; monocrotophos [PMID 22733800]; montelukast [PMID 33814510]; myricetin [PMID 16271822, 21482471]; naphthalene-1,2-diol [PMID 25807370]; naringin [PMID 21053930]; nefazodone [PMID 33814510]; nicardipine [PMID 15863898, 20067464].
NQO1 is affected by nickel atom [PMID 19033392]; nickel dichloride [PMID 14645679]; nickel sulfate [PMID 16314067, 19033392, 20566472, 22714537]; niclosamide [PMID 12451431]; nifedipine [PMID 18420780, 33814510]; nitrofurantoin [PMID 18493746]; nitrososulfamethoxazole [PMID 28444390]; nocodazole [PMID 16611024]; o-anisidine [PMID 28089782]; ochratoxin A [PMID 17316727, 19717638, 30291945, 30559759]; olivetol [PMID 24667653]; oltipraz [PMID 10775323, 12407167, 20086057, 22429928, 22496397, 25752797 and 2 more]; orcinol [PMID 24667653]; oxidopamine [PMID 21397656, 33486071]; oxymetholone [PMID 22273746]; oxyphenisatine acetate [PMID 33814510]; ozone [PMID 22196529, 23033980, 34911549]; p-Coumaric acid [PMID 15841493]; p-chloromercuribenzoic acid [PMID 26272509, 27188386]; p-coumaric acid [PMID 15841493]; p-cresol [PMID 29214717]; pallidol [PMID 25466015]; panobinostat [PMID 26272509, 27188386]; papaverine [PMID 18493746]; paracetamol [PMID 12540782, 15120968, 15496496, 15976192, 16610002, 17202759 and 20 more].
NQO1 is affected by paraquat [PMID 16328009, 17409708, 17935786, 22493042, 22709784, 22846377 and 14 more]; pararosaniline free base [PMID 19255438]; parathion [PMID 26196221]; pazopanib [PMID 33814510]; pelargonidin [PMID 23419638, 23735880]; pentachlorophenol [PMID 8812189, 30590774]; perfluorodecanoic acid [PMID 35337807]; perfluorononanoic acid [PMID 35337807]; perfluorooctane-1-sulfonic acid [PMID 26548598, 26844784, 32979393, 33096110, 35337807]; perfluorooctanesulfonamide [PMID 35337807]; perfluorooctanoic acid [PMID 23626681, 26879310, 30685356, 32578922, 35337807]; perfluoropentanoic acid [PMID 35337807]; perphenazine [PMID 18493746]; phenethyl isothiocyanate [PMID 15672752, 17582584, 20442190, 22664424, 32070777]; phenol [PMID 9029048]; phenoxymethylpenicillin [PMID 22609641]; phenylmercury acetate [PMID 26272509, 27188386]; phloretin [PMID 17177569]; phorbol 13-acetate 12-myristate [PMID 8396892, 9706865, 16979875, 20438634, 24481452, 24632381]; picoxystrobin [PMID 30818834, 33512557]; pioglitazone [PMID 30965670]; pirinixic acid [PMID 15521013, 16137816]; plumbagin [PMID 20028456]; poly(ethylene imine) [PMID 28433809]; polybromobiphenyl [PMID 19672399].
NQO1 is affected by polychlorobiphenyl [PMID 24361488]; polyphenol [PMID 17177569, 21289251, 30316844]; potassium bromate [PMID 30559759]; potassium chromate [PMID 22714537]; potassium dichromate [PMID 23718831]; prednisolone [PMID 15362971]; prednylidene [PMID 15362971]; primaquine [PMID 12451431, 18502397, 33814510]; profenofos [PMID 20183062]; progesterone [PMID 11281733, 34181028]; propachlor [PMID 10813365]; propafenone [PMID 33814510]; propan-2-ol [PMID 20566472]; propiconazole [PMID 19070657]; propylparaben [PMID 25448277, 27432241, 34181028]; pterostilbene [PMID 25111660, 25341683, 31139082, 34474091]; pyocyanine [PMID 24015256]; pyridaben [PMID 30818834]; pyridin-2-ol [PMID 12147272]; pyridine [PMID 1857340, 7511897, 10413312, 10463385, 11849738]; pyrimidifen [PMID 33512557]; quercetin [PMID 10359656, 11275421, 12970578, 14633740, 15760569, 16271822 and 22 more]; quercitrin [PMID 16271822]; quinidine [PMID 18493746]; quinine [PMID 12451431, 33814510].
NQO1 is affected by rabeprazole [PMID 33814510]; raloxifene hydrochloride [PMID 18493746, 24481452]; reactive oxygen species [PMID 21728338]; reserpine [PMID 18493746]; resmethrin [PMID 26647222]; resorcinol [PMID 30806763]; rifampicin [PMID 18493746, 22733800]; ritonavir [PMID 33814510]; rofecoxib [PMID 17070997]; roflumilast [PMID 33757793]; rotenone [PMID 24374061, 27016191, 30818834, 33512557, 36586010]; rottlerin [PMID 21787730, 24211276, 30626086]; sanguinarine [PMID 15993743, 22021338, 24300172, 34252508]; saponin [PMID 29274434, 30682494]; sarin [PMID 19522546]; scutellarein [PMID 21482471]; selenocystine [PMID 22807314]; selenomethionine [PMID 22807314]; senecionine [PMID 26100227]; sesquiterpene [PMID 30672058]; silibinin [PMID 22709784, 31330490]; silicon dioxide [PMID 25351596, 25895662, 32097614]; silver molecular entity [PMID 29703973]; silver(1+) nitrate [PMID 23872425]; simvastatin [PMID 30513525, 33814510].
NQO1 is affected by sirtinol [PMID 22495798]; skatole [PMID 31201936]; sodium arsenate [PMID 12727804]; sodium arsenite [PMID 11408366, 11979426, 12220541, 12377979, 12426128, 16274885 and 51 more]; sodium dichromate [PMID 28624442]; sodium dodecyl sulfate [PMID 20491607, 20566472]; sodium fluoride [PMID 25798649, 28012895, 30633982, 36736877]; sodium tungstate [PMID 26164860]; solanesol [PMID 37586544]; sophoraflavanone B [PMID 19770484]; sorafenib [PMID 33814510]; spiroxamine [PMID 20143881]; staurosporine [PMID 28108387]; succimer [PMID 26378955]; sulfluramid [PMID 35337807]; sulforaphane [PMID 11264000, 11309284, 15672752, 15896333, 15906351, 16905640 and 70 more]; sulindac [PMID 11093808, 17985343, 33814510]; sulindac sulfide [PMID 17985343]; sulindac sulfone [PMID 17985343]; tacrine [PMID 18493746, 29281794]; tamoxifen [PMID 15157572, 18420780, 34181028]; tebuconazole [PMID 19070657, 30458266]; tebufenpyrad [PMID 33512557]; terbinafine [PMID 33814510]; teriflunomide [PMID 30364229].
NQO1 is affected by tert-butyl hydroperoxide [PMID 12414654, 28025122, 30273691, 30547568, 35077135]; testosterone [PMID 10080920, 11281733, 18493746, 22273746]; tetracene-5,12-dione [PMID 17253728]; tetrachloro-1,4-benzoquinone [PMID 25742418, 27393035]; tetrachloromethane [PMID 32234387]; tetramethrin [PMID 25448277]; tetraphene [PMID 2154949, 7587946, 9029048, 10190573, 11408366, 17253728]; thapsigargin [PMID 20805060]; thifluzamide [PMID 33512557]; thimerosal [PMID 27188386]; thiram [PMID 20530235, 24211530]; tideglusib [PMID 30965670]; titanium dioxide [PMID 30098274]; tolcapone [PMID 18493746, 33814510]; toluene [PMID 9029048, 20079720]; tolvaptan [PMID 33814510]; tolylfluanid [PMID 26647222]; trans-piceid [PMID 31705858]; triamcinolone [PMID 15362971, 21543282]; triazines [PMID 11154737]; tributyl phosphate [PMID 24051214, 26778350]; tricetin [PMID 31176653]; trichlorfon [PMID 20143881]; trichostatin A [PMID 15713371, 21319187, 24935251, 24973648, 26272509, 27188386 and 2 more]; triclocarban [PMID 23524099].
NQO1 is affected by trifloxystrobin [PMID 30818834]; trifluridine [PMID 30818834]; trimethylarsine oxide [PMID 24161444, 26042454, 26144063]; triphenyl phosphate [PMID 24051214, 26778350]; troglitazone [PMID 33814510]; tunicamycin [PMID 20805060, 22959925, 30253173, 36586010]; urethane [PMID 28818685]; usnic acid [PMID 27369375]; valdecoxib [PMID 33814510]; valproic acid [PMID 17202759, 17381134, 23179753, 24383497, 24535564, 26272509 and 3 more]; varenicline [PMID 33814510]; vorinostat [PMID 15713371, 26272509, 27188386, 27830268, 30818834]; vorozole [PMID 16714371]; wogonin [PMID 37515497]; wortmannin [PMID 20028456, 34077701]; xanthohumol [PMID 23085367, 23503627, 26473469, 30608650, 32070777]; zafirlukast [PMID 33814510]; zearalenone [PMID 15157572, 34181028]; zinc dichloride [PMID 18385089]; zoledronic acid [PMID 24714768, 25596134].
NQO1 is in a complex with FOS; G3BP1; JUN; NFE2L1; NFE2L2; TP53.